RPS8 (Homo sapiens): relations recorded in Comparative Toxicogenomics Database
Pathway Commons computed the links between genes from records about chemicals. Many just mean that two genes share a chemical or a treatment in the cited papers.

RPS8 has its expression controlled by FGF2 [PMID 37664457]; INS [PMID 28628672].
RPS8 has its state changed by AQP7 [PMID 11972053, 32406909]; AQP9 [PMID 11972053, 19341753, 32406909]; AS3MT [PMID 28537708, 32406909]; CTSL [PMID 23968587, 32406909]; GSTO1 [PMID 16930657, 32406909]; OGA; PNP [PMID 12928150, 19248796, 32406909]; SLCO1B1 [PMID 16479312, 32406909].
RPS8 is affected by 17beta-hydroxy-17-methylestra-4,9,11-trien-3-one [PMID 17220478]; 3-isobutyl-1-methyl-7H-xanthine [PMID 28628672]; 4,4'-sulfonyldiphenol [PMID 34186270]; Bisphenol B [PMID 34186270]; FR900359 [PMID 37730182]; amphotericin B [PMID 28534445]; arsenite(3-) [PMID 32406909]; artenimol; bisphenol A [PMID 28628672, 30903817, 37567409]; bisphenol F [PMID 34186270]; caffeine [PMID 35688186]; chloropicrin [PMID 26352163, 28476498]; dexamethasone [PMID 28628672]; enzyme inhibitor [PMID 23301498]; indometacin [PMID 28628672]; ivermectin [PMID 32959892]; lead(0) [PMID 28903495]; ozone [PMID 35430440]; ribonucleotide; sodium arsenite [PMID 30528433].
RPS8 is in a complex with G3BP1; NDRG1.